Organism: Saccharomyces cerevisiae S288C
Source: YHTP2008, clusters from affinity purification and mass spectrometry

Subunits:
1. DBR1
2. YGR093W

Complex: High-throughput cluster 316